Reaction: pyruvate + NH4(+) + 6-chloro-2-phenyl-4-sulfanylpyrimidine = S-fenclorimyl-L-cysteine + H2O
Mass and charge balanced.
Compounds:
- pyruvate (MNXM23; chebi:15361), C3H3O3, charge -1, SMILES CC(=O)C(=O)[O-]
- NH4(+) (MNXM729302; chebi:28938), H4N, charge 1, SMILES [H][N+]([H])([H])[H]
- 6-chloro-2-phenyl-4-sulfanylpyrimidine (MNXM818985; metacycM:CPD-21178), C10H7ClN2S, charge 0, SMILES SC1=CC(Cl)=NC(C2=CC=CC=C2)=N1
- S-fenclorimyl-L-cysteine (MNXM818976; metacycM:CPD-21169), C13H12ClN3O2S, charge 0, SMILES [NH3+][C@@H](CSC1=NC(C2=CC=CC=C2)=NC(Cl)=C1)C(=O)[O-]
- H2O (WATER; mnx:WATER), H2O, charge 0, SMILES [H]O[H]

The same reaction in each source database:
- MetaCyc: S-fenclorimyl-L-cysteine + H2O => 6-chloro-2-phenyl-4-sulfanylpyrimidine + pyruvate + ammonium
- ModelSEED: H2O + S-fenclorimyl-L-cysteine = NH3 + Pyruvate + 6-chloro-2-phenyl-4-sulfanylpyrimidine

Names: cysteine-S-conjugate beta-lyase
EC numbers: 4.4.1.13 (cysteine-S-conjugate beta-lyase)
Source identifiers: MetaCyc RXN-19583, ModelSEED rxn46318
MetaNetX MNXR186806
